Reaction: 2-oxoglutarate (MNXM1368744) + O2 (MNXM735438) + gibberellin A44 (MNXM736480) = CO2 (MNXM13) + 2 H(+) (MNXM1) + succinate (MNXM25) + gibberellin A19 (MNXM732858)
Mass and charge balanced.

The same reaction in each source database:
- KEGG: Gibberellin A44 + 2-Oxoglutarate + Oxygen <=> Gibberellin A19 + Succinate + CO2

Names: (gibberellin-44),2-oxoglutarate:oxygen oxidoreductase; gibberellin-44 dioxygenase
EC numbers: 1.14.11.12 (gibberellin-44 dioxygenase)
Source identifiers: KEGG R07184
MetaNetX MNXR149779
